A KEGG ortholog group

Reactions catalysed:
D-Galactose + Oxygen + H2O <=> D-Galactonate + Hydrogen peroxide (R01098)

Pathways:
Galactose metabolism (map00052)
Metabolic pathways (map01100)

Functional classification:
Enzymes > 1. Oxidoreductases > 1.1  Acting on the CH-OH group of donors > 1.1.3  With oxygen as acceptor > 1.1.3.9  this ortholog

Name of this ortholog: galactose oxidase
KEGG ortholog K04618
Symbol: GAOA
EC: 1.1.3.9

Cross-references:
GO: 0045480

References:
AVIGAD G et al. The D-galactose oxidase of Polyporus circinatus. J Biol Chem 237:2736-43 (1962)
